(-)-glycinol biosynthesis

Organisms with evidence: Cicer arietinum, Glycine max, Glycyrrhiza echinata, Glycyrrhiza glabra, Medicago sativa, Phaseolus vulgaris
Source: MetaCyc

Identifier: PWY-2761
Pathway class: Isoflavonoid Phytoalexin Biosynthesis; Isoflavonoid Biosynthesis
Part of: superpathway of pterocarpan biosynthesis (via daidzein)
Linked pathways: (6aR,11aR)-3,9-dihydroxypterocarpan -> phaseollin biosynthesis; daidzein -> formononetin biosynthesis
Expected taxonomic range: Fabaceae
Expected taxonomic range: Fabaceae
References: PMID 10888516, 6540173, 2505672, 12590114

Summary:
Glyceollins are the main phytoalexins found in soybean (Glycine max). Consistent with most of the isoflavonoid derived phytoalexins, glyceollins are induced in response to plant pathogens [PMID 10888516] [PMID 6540173] and related stress [PMID 12590114].

The initial enzymatic steps of the glyceollin biosynthesis parallel the biosynthesis of medicarpin and maackiain. In contrast to those simple pterocarpans the complex prenylated pterocarpans (phaseollin, glyceollin) also derive from the 5-deoxyisoflavone daidzein but do not involve a methoxylation step during their biosynthesis.

Glycinol, the final compound in this part of the glyceollin pathway, is stereospecifically hydroxylated at the 6a position resulting in the (-) or (6aS,11aS)-3,6a,9-configuration of this compound [PMID 6540173]. The remaining enzymatic reactions maintain the given configuration as demonstrated for other pathways that involve a pterocarpan-6a-hydroxylase in their biosynthesis (e.g. pisatin) [PMID 2505672].

Reactions in order:
1. daidzein + a reduced [NADPH-hemoprotein reductase] + oxygen => 2'-hydroxydaidzein + an oxidized [NADPH-hemoprotein reductase] + H2O (EC 1.14.14.90; RXN-4501)
   enzyme: daidzein,NADPH:oxygen oxidoreductase (2-hydroxylating), gene not recorded (protein isoflavone-2'-hydroxylase)
   enzyme: daidzein 2'-hydroxylase, gene not recorded (protein isoflavone 2'-hydroxylase)
   enzyme: daidzein 2'-hydroxylase [Glycyrrhiza echinata], encoded by CYP81E1
2. 2'-hydroxydaidzein + NADPH + H+ => (3R)-2'-hydroxydihydrodaidzein + NADP+ (EC 1.3.1.51; RXN-4502)
   enzyme: 2-hydroxydaidzein reductase, gene not recorded (protein isoflavone reductase)
   enzyme: 2-hydroxydaidzein reductase [Glycine max], encoded by IFR; located in cytoplasm
3. (3R)-2'-hydroxydihydrodaidzein + NADPH + H+ => (3R,4R)-7,2',4'-trihydroxyisoflavanol + NADP+ (EC 1.1.1.348; RXN-4504)
   enzyme: 2'-hydroxydihydrodaidzein reductase, gene not recorded; inhibited by NADP+ (competitive)
4. (3R,4R)-7,2',4'-trihydroxyisoflavanol => (6aR,11aR)-3,9-dihydroxypterocarpan + H2O (EC 4.2.1.139; RXN-13699)
   enzyme: (6aR,11aR)-3,9-dihydroxypterocarpan synthase, gene not recorded
   enzyme: (6aR,11aR)-3,9-dihydroxypterocarpan synthase [Glycyrrhiza echinata], encoded by PTS1
   enzyme: (6aR,11aR)-3,9-dihydroxypterocarpan synthase [Glycine max], encoded by PTS1
5. (6aR,11aR)-3,9-dihydroxypterocarpan + a reduced [NADPH-hemoprotein reductase] + oxygen => (-)-glycinol + an oxidized [NADPH-hemoprotein reductase] + H2O (EC 1.14.14.93; RXN-4505)
   enzyme: 3,9-dihydroxypterocarpan 6a-monooxygenase, gene not recorded
   enzyme: 3,9-dihydroxypterocarpan 6a-monooxygenase [Glycine max], encoded by CYP93A1

Genes (4): CYP81E1, IFR, PTS1, CYP93A1
